Nherf1 (MGI:MGI:1349482)
Organism: Mus musculus
Type: Gene Ontology causal activity model

Annotated activities:
- Nherf1 has dopamine receptor binding [direct assay: PMID 20200151]
- Nherf1 acts causally upstream of or within adenylate cyclase-activating dopamine receptor signaling pathway [mutant phenotype: PMID 20200151]
- Nherf1 acts causally upstream of or within intracellular phosphate ion homeostasis [mutant phenotype: PMID 12169661]
- Nherf1 acts causally upstream of or within intracellular protein localization (occurs in renal tubule; primary input Slc34a1) [mutant phenotype: PMID 12952857]
- Nherf1 acts causally upstream of or within regulation of renal phosphate excretion [mutant phenotype: PMID 12952857]
- Nherf1 acts causally upstream of or within negative regulation of sodium ion transport [mutant phenotype: PMID 12586353]
- Nherf1 acts causally upstream of or within phospholipase C-activating dopamine receptor signaling pathway [mutant phenotype: PMID 20200151]
- Nherf1 acts causally upstream of or within negative regulation of cell migration [genetic interaction: PMID 16456542]
- Nherf1 acts causally upstream of or within renal sodium ion transport (occurs in renal tubule; occurs in epithelial cell of proximal tubule) [mutant phenotype: PMID 12586353]
- Nherf1 acts causally upstream of or within sensory perception of sound (occurs in cochlea) [mutant phenotype: PMID 24920589]
- Nherf1 acts causally upstream of or within auditory receptor cell stereocilium organization (occurs in cochlea) [mutant phenotype: PMID 24920589]
- Nherf1 acts causally upstream of or within actin cytoskeleton organization (occurs in small intestine; occurs in gut absorptive cell) [mutant phenotype: PMID 15591354]
- Nherf1 acts causally upstream of or within obsolete negative regulation of sodium:proton antiporter activity [mutant phenotype: PMID 12586353]
- Nherf1 acts causally upstream of or within negative regulation of sodium ion transport (occurs in epithelial cell of proximal tubule; occurs in renal tubule) [mutant phenotype: PMID 12586353]
- Nherf1 acts causally upstream of or within negative regulation of phosphatidylinositol 3-kinase/protein kinase B signal transduction [genetic interaction: PMID 16456542]
- Nherf1 has protein binding; input Cdh23 [physical interaction: PMID 24920589]
- Nherf1 has protein binding; input Slc34a1 [physical interaction: PMID 12780527]
Other statements:
- Nherf1 (located in apical part of cell (part of trachea epithelium)) [direct assay: PMID 14996907]
- Nherf1 (located in apical plasma membrane) [direct assay: PMID 12169661]
- Nherf1 (located in brush border membrane (part of intestine)) [direct assay: PMID 15591354]
- Nherf1 (located in brush border membrane (part of renal cortex)) [direct assay: PMID 15591354]
- Nherf1 (located in stereocilium (part of cochlear inner hair cell; part of cochlea)) [direct assay: PMID 24920589]
- Nherf1 (located in stereocilium (part of cochlear outer hair cell; part of cochlea)) [direct assay: PMID 24920589]
- Nherf1 (located in stereocilium tip (part of cochlea; part of cochlear outer hair cell)) [direct assay: PMID 24920589]